# ysfD

Organism: Bacillus subtilis 168
Source: DBTBS 4.1

Genes
Genes Synonyms Direction Genome position Function COG ID
ysfD
+ 2933662..2934996

 

Operon evidence: Genome analysis; downstream genes are on the opposite strand
Reference: Wipat A, et al. (1996)

Promoters

No Data

Terminator

Terminator sequence Absolute position Position from stop codon Free energy [kcal/mol] Downstream of
AGAAAGCCCAAAACAGACATTGTTTTGGGCTTTTGTGCGTTATTC
     >>>>>>>>>>     <<<<<<<<<<
2935933..2935957
937..961
-17.6
ysfD
